Caption: Adiponectin signaling in vascular endothelial cell. Adiponectin binds with its receptors, AdipoR1/AdipoR2, which in turn activate the downstream signaling molecules. Activation of AdipoR1 or AdipoR2 induces eNOS activation through PI3K/AKT signaling pathway and subsequently increases EC angiogenesis, mitochondrial biogenesis, cell–cell communication, vasodilation and telomerase activity, whereas it decreases oxidative stress, shear stress, infiltration of inflammatory cells and apoptosis. Adiponectin-induced activation of APPL1-cAPM-PKA-AMPK inhibits NF-ĸB-mediated expression of proinflammatory factors including plasminogen activator inhibitor-1 (PAI-1), interleukin 8 (IL-8), vascular cell adhesion molecule 1 (VCAM-1), intercellular adhesion molecule 1 (ICAM-1) and E-Selectin
Paper: Tissue-specific role and associated downstream signaling pathways of adiponectin. Bipradas Roy, et al. Cell Biosci. 2021;11:77. PMC8073961, F4
Pathway figure: Adiponectin signaling in vascular endothelial cell
